One subsystem of Published model iPP668, a genome-scale metabolic model of an organism that the file does not name: 1 reaction.
The model file names no subsystems; reactions are grouped by the subsystem or pathway that their identifiers have in BiGG, VMH, KEGG or MetaCyc, so a group may be only a fragment of its pathway.

1. Itaconate  CoA ligase  ADP forming   mitochondrial, EC 6.2.1.5
   atp + coa + itacon ⇌ adp + itaccoa + pi  (mitochondria)

Subsystem: C5-Branched dibasic acid metabolism